Text mining of the figure suggests these Homo sapiens genes: ATR, ATM, CDK6, CDK4

Caption: Induction and initiation of cellular growth control and senescence via p53 or P16INK4A pathways. Various internal or external stress factors trigger the DNA-damage response (DDR) pathway, which in turn activates the p53 and/or the p16INK4A pathways. p16INK4A inactivates Cdk4/6, results in accumulation of phosphorylated pRb, stops the regulation of E2F transcription factors, and drives cell cycle arrest or senescence. These stressors also trigger DNA damage (cellular responses to such damages are regulated by either ATM-Chk2 or ATR-Chk1 pathways) and transactivate p53 and p21CIP1. Moreover, p21CIP1 protein levels may lead to the inhibition of Cdk4/6 activity, which contribute to the G1 arrest or senescence [,].
Paper: Role of p53 in the Regulation of Cellular Senescence. Mahmut Mijit, et al. Biomolecules. 2020 Mar;10(3):420. PMC7175209, F1
Pathway figure: Induction and initiation of cellular growth control and senescence via p53 or P16INK4A pathways
